Pathway figure: Genetic variant of cyclooxygenase-2 in gastric cancer: More inflammation and susceptibility
Paper: Genetic variant of cyclooxygenase-2 in gastric cancer: More inflammation and susceptibility. Xuan-Ke Ji, et al. World J Gastroenterol. 2021 Jul 28;27(28):4653-4666. PMC8326261, F3
Possible Homo sapiens genes, matched automatically to the figure's text: USF2, USF1, TLR2, TLR9, TNF, CXCL1, CCL3, ATF2, MYD88

Caption: Schematic representation of interactions in regulation of cyclooxygenase-2 to generate an inflammatory microenvironment that has been described in the review. The active pathway of Helicobacter pylori infection is shown on the right. TLR: Toll-like receptor; NF-κB: Nuclear factor κB; PGE2: Prostaglandin E2; EP4: Prostaglandin E receptor subtype 4; C-Src: Cellular src; Akt: Protein kinase B; AP-1: Activator protein 1; MEK1: MAP kinase kinase 1; USF: Upstream stimulatory factor; NIK: Mitogen-activated protein kinase kinase kinase 14; Inos: Inducible nitric oxide synthase; MAPK: Mitogen-activated protein kinase; ATF-2: Activating transcription factor 2; TNF-α: tumor necrosis factor-α; IL: Interleukin; CXCL: Chemokine (CXC motif) ligand; CCL: Chemokine (C-C motif) ligand; COX-2: Cyclooxygenase-2.
